messenger RNA
Type: small molecule
Organism: Homo sapiens
Identifier: CHEBI:33699

Targets:
messenger RNA (small molecule) is a component of 48S_initiation_complex (complex). PMID 35489072
messenger RNA (small molecule) is a component of 80S_cytosolic_ribosome (complex). PMID 35489072